OR4A5 (Homo sapiens): relations recorded in Comparative Toxicogenomics Database
Pathway Commons computed the links between genes from records about chemicals. Many just mean that two genes share a chemical or a treatment in the cited papers.

OR4A5 has its state changed by CXCL8 [PMID 25435355, 28238931]; HSPA1A [PMID 25435355, 31730894].
OR4A5 is affected by 4,4'-sulfonyldiphenol [PMID 31601247]; CGP 52608 [PMID 28238834]; aflatoxin B1 [PMID 27153756]; benzo[a]pyrene [PMID 25435355]; valproic acid [PMID 29154799].
OR4A5 is in a complex with RORA.